Drosophila Innate Immunity Involves Multiple Signaling Pathways and Coordinated Communication Between Different Tissues
Drosophila Innate Immunity Involves Multiple Signaling Pathways and Coordinated Communication Between Different Tissues. Shichao Yu, et al. Front Immunol. 2022;13:905370. PMC9336466, F2

The relationship between main immune pathways, immune responses and immunological functions in Drosophila innate immunity. From top to bottom, the three rows represent the immune pathway (the Toll, Imd, JNK and JAK/STAT pathways are depicted,from left to right) (A), the immune response (B) and immunological functions (C). The red, blue, green and yellow lines indicate that the processes are related to the Toll, Imd, JNK and JAK/STAT pathways, respectively. The black lines indicate that the processes are related to other pathways. The dotted lines represent processes waiting to be confirmed. The arrows and “T” indicate promoting and inhibitory effects, respectively. The red cross indicates depletion. The scissors represent cleavage. Abbreviation: p, phosphorylation; Ub, ubiquitination; (s), short form; and (f), full length.

Text mining of the figure suggests these Drosophila melanogaster genes: SPE, GNBP3, PGRP-SD, PGRP-SA, GNBP1, modSP, grass, Dif, I-t, Fadd, Dredd, PGRP-LE, PGRP-LC, spz, imd, Rel, Diap2, Uev1A, sps, Tab2, Tak1, PGRP-LB, PGRP-SC2, key, wgn, grnd, egr, msn, egg, Pvf2, Pvf3, Pvr, hep, wntD, pirk, puc, mir-277, dome, hop, bsk, jumu, TotA
Text mining of the figure suggests these Homo sapiens genes: FADD, REL, TAB2, MSN, PVR, LAT
Text mining of the figure suggests these Mus musculus genes: Tol1, It, Fadd, Rel, sps, Tab2, Msn, Pvr, Lat
